Organism: Homo sapiens

Regulation collected from pathway and interaction resources:
E2F4 (Transcription factor E2F4) regulates transcription of [this gene product] [HTRIdb; PMID 17531812]
FOXP3 (Forkhead box protein P3) regulates transcription of [this gene product] [HTRIdb; PMID 20554955]
Transcription factors without a cited paper, each regulates transcription of [this gene product]: E2F1 [PAZAR, RegNetwork, TRED, DoRothEA confidence A]

Intercellular roles and location: intracellular, transmembrane

Target: TMBIM1
Identifier: Q969X1
Protein name: Protein lifeguard 3